microRNA: hsa-miR-1238-5p
Species: Homo sapiens
Database: miRTarBase
Content: experimentally tested microRNA to target interactions; genes are those of the organism named

Weak evidence from HITS-CLIP, PMID 19536157 (2):
- C10orf71 (chromosome 10 open reading frame 71)
- GRAP2 (GRB2 related adaptor protein 2)

Weak evidence from HITS-CLIP, PMID 23313552 (4):
- ALPI (alkaline phosphatase, intestinal)
- ASB16 (ankyrin repeat and SOCS box containing 16)
- C3orf36 (chromosome 3 putative open reading frame 36)
- PNMA2 (PNMA family member 2)

Weak evidence from HITS-CLIP, PMID 23824327 (4):
DNAH17, FPR1, GABRB2, SUB1

Weak evidence from HITS-CLIP, PMID 24906430 (1):
EP300

Weak evidence from HITS-CLIP, PMID 27418678 (1):
THRB

Weak evidence from PAR-CLIP, PMID 20371350 (3):
BCL2L12, EXOSC2, IGFBP5

Weak evidence from PAR-CLIP, PMID 21572407 (6):
CAMSAP2, SPCS3, SNRPA1, HOXA5, SLC7A2, GTPBP2

Weak evidence from PAR-CLIP, PMID 22012620 (3):
- RABGAP1 (RAB GTPase activating protein 1)
- SPIN4 (spindlin family member 4)
- TMEM135 (transmembrane protein 135)

Weak evidence from PAR-CLIP, PMID 22100165 (6):
- H2BC8 (H2B clustered histone 8)
- LRIT3 (leucine rich repeat, Ig-like and transmembrane domains 3)
- PIP4K2C (phosphatidylinositol-5-phosphate 4-kinase type 2 gamma)
- PRSS12 (serine protease 12)
- TRIM13 (tripartite motif containing 13)
- TSPAN14 (tetraspanin 14)

Weak evidence from PAR-CLIP, PMID 22291592 (2):
MATCAP2, ANG

Weak evidence from PAR-CLIP, PMID 23446348 (7):
H2BC13, H2BC17, H2BC6, H3C3, SLC46A1, TBC1D13, ZNF652

Weak evidence from PAR-CLIP, PMID 23592263 (9):
MEIS3P1, CDCA4, LONRF1, LYPLA2, GRK5, UBE2Q1, EIF5AL1, SETD1B, YY1

Weak evidence from PAR-CLIP, PMID 24398324 (4):
ZNG1E, ZC3H11A, ZNG1A, NSD1

Weak evidence from PAR-CLIP, PMID 26701625 (12):
- EIF5A (eukaryotic translation initiation factor 5A)
- ELK4 (ETS transcription factor ELK4)
- HSP90AB1 (heat shock protein 90 alpha family class B member 1)
- MALL (mal, T cell differentiation protein like)
- MAP1S (microtubule associated protein 1S)
- MRPS18A (mitochondrial ribosomal protein S18A)
- PKM (pyruvate kinase M1/2)
- SRD5A3 (steroid 5 alpha-reductase 3)
- TMEM41B (transmembrane protein 41B)
- TNFRSF10A (TNF receptor superfamily member 10a)
- UBE2Z (ubiquitin conjugating enzyme E2 Z)
- ZC3H7B (zinc finger CCCH-type containing 7B)

Weak evidence from PAR-CLIP, PMID 27292025 (3):
BAIAP2L1, GPRC5B, MCFD2
